Target: KLHL40
Organism: Homo sapiens
Identifier: Q2TBA0
Protein name: Kelch-like protein 40

Regulation collected from pathway and interaction resources:
Binding partners, no direction known: MCM10 [HINT, HuRI, IntAct; PMID 33961781, 32296183]; NEB [HINT, Lit-BM-17; PMID 24960163, 30986853]

Intercellular roles and location: intracellular